Caption: The life cycle of SARS-CoV-2 in host cells. SARS-CoV-2 enters target cells through an endosomal pathway by S proteins binding to cellular receptor angiotensin-converting enzyme 2 (ACE2). Following entry of the virus into the host cells, the viral RNA is unveiled in the cytoplasm. The complex drives the production of negative-sense RNAs through both replication and transcription. Finally viral nucleocapsids are assembled from genomic RNA and N protein in the cytoplasm. Virions are then released from the infected cell through exocytosis.
Paper: Should We Be Concerned about the Association of Diabetes Mellitus and Periodontal Disease in the Risk of Infection by SARS-CoV-2? A Systematic Review and Hypothesis. Miguel Angel Casillas Santana, et al. Medicina (Kaunas). 2021 May;57(5):493. PMC8153122, F2
Pathway figure: Should We Be Concerned about the Association of Diabetes Mellitus and Periodontal Disease in the Risk of Infection by SARS-CoV-2? A Systematic Review and Hypothesis
